Tetrahydrofolate biosynthesis, mediated by ribA and trpF, GTP => THF
KEGG module M00840
Class: Pathway modules > Metabolism of cofactors and vitamins > Cofactor and vitamin metabolism

Reaction steps:
Step 1: GTP => 2,5-Diamino-6-(5-phospho-D-ribosylamino)pyrimidin-4(3H)-one. GTP + 4 H2O <=> Formate + 2,5-Diamino-6-(5-phospho-D-ribosylamino)pyrimidin-4(3H)-one + 2 Orthophosphate (R00425, EC 3.5.4.25); catalysed by 3,4-dihydroxy 2-butanone 4-phosphate synthase / GTP cyclohydrolase II (ribBA, K14652). Genes: Arabidopsis RIBA2, RIBA3, GCH.
Step 2: 2,5-Diamino-6-(5-phospho-D-ribosylamino)pyrimidin-4(3H)-one => Dihydroneopterin phosphate. 2,5-Diamino-6-(5-phospho-D-ribosylamino)pyrimidin-4(3H)-one <=> Dihydroneopterin phosphate + H2O (R11072, EC 4.2.1.160); catalysed by 2,5-diamino-6-(5-phospho-D-ribosylamino)pyrimidin-4(3H)-one isomerase/dehydratase (trpF, K22100).
Step 3: Dihydroneopterin phosphate => 7,8-Dihydroneopterin. 7,8-Dihydroneopterin + Orthophosphate <=> Dihydroneopterin phosphate + H2O (R04621, EC 3.6.1.-).
Step 4: 7,8-Dihydroneopterin => 6-(Hydroxymethyl)-7,8-dihydropterin. 7,8-Dihydroneopterin <=> Glycolaldehyde + 6-(Hydroxymethyl)-7,8-dihydropterin (R03504, EC 4.1.2.25); catalysed by 7,8-dihydroneopterin aldolase/epimerase/oxygenase (folB, K01633). Genes: Arabidopsis FOLB1, FOLB3, FOLB2; E. coli folB.
Step 5: 6-(Hydroxymethyl)-7,8-dihydropterin => 6-Hydroxymethyl-7,8-dihydropterin diphosphate. ATP + 6-(Hydroxymethyl)-7,8-dihydropterin <=> AMP + 6-Hydroxymethyl-7,8-dihydropterin diphosphate (R03503, EC 2.7.6.3); catalysed by 2-amino-4-hydroxy-6-hydroxymethyldihydropteridine diphosphokinase / dihydropteroate synthase (folKP, K13941). Genes: Arabidopsis AT1G69190, AT4G30000.
Step 6: From the product of step 4: 6-(Hydroxymethyl)-7,8-dihydropterin => Dihydropteroate. 6-(Hydroxymethyl)-7,8-dihydropterin + 4-Aminobenzoate <=> Dihydropteroate + H2O (R03066, EC 2.5.1.15); catalysed by 2-amino-4-hydroxy-6-hydroxymethyldihydropteridine diphosphokinase / dihydropteroate synthase (folKP, K13941). Genes: Arabidopsis AT1G69190, AT4G30000.
Step 7: From the product of step 5: 6-Hydroxymethyl-7,8-dihydropterin diphosphate => Dihydropteroate. 6-Hydroxymethyl-7,8-dihydropterin diphosphate + 4-Aminobenzoate <=> Diphosphate + Dihydropteroate (R03067, EC 2.5.1.15); catalysed by 2-amino-4-hydroxy-6-hydroxymethyldihydropteridine diphosphokinase / dihydropteroate synthase (folKP, K13941). Genes: Arabidopsis AT1G69190, AT4G30000.
Step 8: Dihydropteroate => Dihydrofolate. ATP + Dihydropteroate + L-Glutamate <=> ADP + Orthophosphate + Dihydrofolate (R02237, EC 6.3.2.12, 6.3.2.17); catalysed by dihydrofolate synthase / folylpolyglutamate synthase (folC2, K22099).
Step 9: Dihydrofolate => Tetrahydrofolate. Tetrahydrofolate + NAD+ <=> Dihydrofolate + NADH + H+ (R00936, EC 1.5.1.3); catalysed by dihydrofolate reductase (DHFR, folA, K00287). Genes: human DHFR, DHFR2; budding yeast DFR1; E. coli folA. Alternatively: Tetrahydrofolate + NADP+ <=> Dihydrofolate + NADPH + H+ (R00939, EC 1.5.1.3); catalysed by dihydrofolate reductase (DHFR, folA, K00287). Genes: human DHFR, DHFR2; budding yeast DFR1; E. coli folA.

Required orthologs, block by block:
Step 1: 3,4-dihydroxy 2-butanone 4-phosphate synthase / GTP cyclohydrolase II (ribBA, K14652)
Step 2: 2,5-diamino-6-(5-phospho-D-ribosylamino)pyrimidin-4(3H)-one isomerase/dehydratase (trpF, K22100)
Step 3: a step with no known enzyme
Step 4: 7,8-dihydroneopterin aldolase/epimerase/oxygenase (folB, K01633)
Step 5: 2-amino-4-hydroxy-6-hydroxymethyldihydropteridine diphosphokinase / dihydropteroate synthase (folKP, K13941)
Step 6: dihydrofolate synthase / folylpolyglutamate synthase (folC2, K22099)
Step 7: dihydrofolate reductase (DHFR, folA, K00287)

Logical definition:
K14652 K22100 -- K01633 K13941 K22099 K00287

Pathways:
- Folate biosynthesis (map00790)
- Metabolic pathways (map01100)
- Biosynthesis of cofactors (map01240)

References:
- Adams NE et al. Promiscuous and adaptable enzymes fill "holes" in the tetrahydrofolate pathway in Chlamydia species. MBio 5:e01378-14 (2014) doi:10.1128/mBio.01378-14
